Complex: RFC2-RIalpha complex
Species: Homo sapiens
Database: CORUM
Functions: protein binding
Purification: two hybrid; coimmunoprecipitation; pull down
Reference: PMID 15655353

Subunits (2):
- PPP2R1A (protein phosphatase 2 scaffold subunit Aalpha): Serine/threonine-protein phosphatase 2A 65 kDa regulatory subunit A alpha isoform
- RFC4 (replication factor C subunit 4): Replication factor C subunit 4
